bis(alpha-furancarboxylato)oxovanadium(IV)
Mus musculus, Comparative Toxicogenomics Database, MeSH C512927

Interactions in context:
- bis(alpha-furancarboxylato)oxovanadium(IV) inhibits the reaction [Dexamethasone results in decreased expression of IRS1 mRNA] (PMID 18812026)
- bis(alpha-furancarboxylato)oxovanadium(IV) inhibits the reaction [Dexamethasone results in decreased expression of SLC2A4 mRNA] (PMID 18812026)
